ITGA7: innate immunity interactions
Curated in InnateDB. Organism: Homo sapiens.

- ITGA7 interacts with FHL2 (physical association). coimmunoprecipitation, PMID 10906324; two hybrid, PMID 10906324; anti tag coimmunoprecipitation, epithelial cell, embryonic kidney cell line, PMID 10906324; affinity chromatography technology, PMID 15117962